SKA3: pathway-derived functional interactions
Reactome functional interaction network. Organism: Homo sapiens.

- SKA3 is acted on by [expression control] BRCA1.